EFNA3 (Homo sapiens): relations recorded in Comparative Toxicogenomics Database
Pathway Commons computed the links between genes from records about chemicals. Many just mean that two genes share a chemical or a treatment in the cited papers.

EFNA3 has its expression controlled by NOG [PMID 27188386].
EFNA3 is affected by 2,2',4,4'-Tetrabromodiphenyl ether [PMID 19095052]; 5-azacytidine [PMID 20823114]; Arsenic [PMID 25304211]; BKM120 [PMID 36139627]; CGP 52608 [PMID 28238834]; Copper [PMID 30911355]; aristolochic acid A [PMID 33212167]; atrazine [PMID 22378314]; benzo[a]pyrene [PMID 27901495]; chelator [PMID 30911355]; cisplatin [PMID 27392435]; dioxygen [PMID 24403227]; dorsomorphin [PMID 27188386]; hydroquinone O-beta-D-glucopyranoside [PMID 17103032]; kojic acid [PMID 16595896]; lead(0) [PMID 19921347]; leflunomide [PMID 28988120]; nickel sulfate [PMID 18832182]; niclosamide [PMID 36318118]; silicon dioxide [PMID 25895662]; sotorasib [PMID 36139627]; sunitinib [PMID 31533062]; trametinib [PMID 36139627]; trichostatin A [PMID 28542535]; triclosan [PMID 30510588].
EFNA3 is affected by valproic acid [PMID 21427059, 23179753, 25979313, 26272509, 27188386, 29154799].
EFNA3 is in a complex with RORA.